Pathway: heme O biosynthesis
Organism: Mycobacterium tuberculosis (strain ATCC 25618 / H37Rv)

Class: Porphyrin-containing compound metabolism

Sub-pathway: heme O from protoheme
Step 1 of 1: Protoheme IX farnesyltransferase, gene ctaB (Rv1451), UniProt P9WFR7, EC 2.5.1.141
  heme b + (2E,6E)-farnesyl diphosphate + H2O = Fe(II)-heme o + diphosphate [RHEA:28070]
  Location: Cell membrane; Multi-pass membrane protein
  Function: Converts heme B (protoheme IX) to heme O by substitution of the vinyl group on carbon 2 of heme B porphyrin ring with a hydroxyethyl farnesyl side group.
  Evidence for the pathway: by sequence model
